Salts
Oncorhynchus mykiss, Comparative Toxicogenomics Database, MeSH D012492

Effects on cell and tissue processes:
- Chlorpyrifos inhibits the reaction [[Water co-treated with Salts] results in increased negative regulation of thyroid hormone generation], in Serum (PMID 29304407)
- Chlorpyrifos inhibits the reaction [[[Water co-treated with Salts] results in increased negative regulation of thyroid hormone generation] which results in decreased secretion of Thyroxine], in Serum (PMID 29304407)
- [Water co-treated with Salts] results in increased negative regulation of thyroid hormone generation, in Serum (PMID 29304407)
- [[Water co-treated with Salts] results in increased negative regulation of thyroid hormone generation] which results in decreased secretion of Thyroxine, in Serum (PMID 29304407)
- [Water co-treated with Salts] results in decreased response to toxic substance, in Body Regions (PMID 29304407)
- [[Water co-treated with Salts] results in decreased response to toxic substance] which results in decreased susceptibility to Chlorpyrifos, in Body Regions (PMID 29304407)
